A drug

[Properties]
- Formula: C19H24N4O3. HCl
- Exact mass: 392.1615
- Mol weight: 392.88

[Efficacy]
- Anti-ulcerative, H2 receptor antagonist

[Targets]
- HRH2

[Pathways of the targets]
- Neuroactive ligand-receptor interaction (hsa04080)
- Gastric acid secretion (hsa04971)

[Interactions]
- Drug interaction

[Class]
- Gastrointestinal agent
- DG01975  Agents for peptic ulcer
- DG01481  Histamine receptor H2 antagonist

This drug is Pibutidine hydrochloride (JAN).
KEGG drug D01861
Also called: IT 066

[Classification]
- Drug groups > Gastrointestinal agent > DG01975  Agents for peptic ulcer > DG01481  Histamine receptor H2 antagonist
- Target-based classification of drugs > G Protein-coupled receptors > Rhodopsin family > Histamine > HRH2

[Cross-references]
- CAS: 126463-66-9
- PubChem: 7848923
- ChEBI: 32000
- LigandBox: D01861
